Automatic matches of the figure's words to Homo sapiens gene names (unchecked): MAP3K14, NFKB1, CHUK, PRKACA, CACNG3, MAPT, CA1, RAPGEF2, RASGRF1, RASGRP1, MKNK2, ATF4, ARAF, MAP2K1, CSF1, GRB2, SOS1, BRAF, SRF, FOS, MAP2K2, ELK4, RAF1, MYC, NF1, GNA12, DUSP3, DUSP10, RASA1, FLNA, ARRB1, CRK, NFATC3, MAP2K4, JUND, MAP2K7, PAK1, ATF2, PPM1A, ELK1, TNF, STK3, AKT3, TP53, TRADD, TRAF2, MAP2K3, FASLG, FAS, DAXX, TGFB1, TGFBR1, MAX, MAP2K6, TAB1, MEF2C, CD14, TAB2, TRAF6, HSPB1, ECSIT, TAOK3, NLK

Caption: MAPK signaling pathway with nodes color-coded based on the z-value obtained from the meta-analysis of the GSE53987, GSE12649 and GSE21138 datasets.
Paper: Meta-Analysis of Transcriptomic Data of Dorsolateral Prefrontal Cortex and of Peripheral Blood Mononuclear Cells Identifies Altered Pathways in Schizophrenia. Maria Cristina Petralia, et al. Genes (Basel). 2020 Apr;11(4):390. PMC7230488, F2
Pathway figure: MAPK signaling pathway with nodes color-coded based on the z-value obtained from the meta-analysis of the GSE53987, GSE12649 and GSE21138 datasets
